Ortholog: mannan polymerase II complex MNN11 subunit
KEGG ortholog K05532
Symbol: MNN11
EC: 2.4.1.-

## Pathways
  Various types of N-glycan biosynthesis (map00513)
  Metabolic pathways (map01100)

## Modules
  N-glycan biosynthesis, high-mannose type (M00074)

## Genes in model organisms
  Saccharomyces cerevisiae (budding yeast): MNN11
  Schizosaccharomyces pombe (fission yeast): gmh4

## Cross-references
  GO: 0000009
  CAZy: GT34

## References
  Jungmann J et al. The Saccharomyces cerevisiae protein Mnn10p/Bed1p is a subunit of a Golgi mannosyltransferase complex. J Biol Chem 274:6579-85 (1999) doi:10.1074/jbc.274.10.6579
